cyhalothrin
Mus musculus, Comparative Toxicogenomics Database, MeSH C037304

Cyhalothrin results in increased expression of protein:
- Fasn, Srebf1 (PMID 36529352)
- Dlg4 (PMID 26969072)

Cyhalothrin results in increased expression of mRNA:
- Fasn, Srebf1 (PMID 36529352)
- Trp53 (PMID 20097460)

Cyhalothrin results in decreased expression of mRNA:
- Fgf21, Ppara, Pparg (PMID 36529352)

Cyhalothrin results in increased activity of:
- Akt1, Eif4ebp1 (PMID 26969072)

Cyhalothrin results in decreased expression of protein:
- Fgf21, Ppara (PMID 36529352)

Cyhalothrin results in decreased phosphorylation of protein:
- Acaca (PMID 36529352)

Cyhalothrin results in increased expression of:
- Esr1 (PMID 26969072)

Cyhalothrin results in increased activity of protein:
- Gpt (PMID 36529352)

Cyhalothrin affects the expression of protein:
- Pparg (PMID 36529352)

Interactions in context:
- CES2A protein affects the metabolism of cyhalothrin (PMID 15123619)
- CES2E protein affects the metabolism of cyhalothrin (PMID 15123619)
- 2-(4-morpholinyl)-8-phenyl-4H-1-benzopyran-4-one inhibits the reaction [cyhalothrin results in increased expression of DLG4] (PMID 26969072)
- cyhalothrin inhibits the reaction [Estradiol results in increased expression of DLG4 protein] (PMID 26969072)
- Fulvestrant inhibits the reaction [cyhalothrin results in increased expression of DLG4 protein] (PMID 26969072)
- 2-(4-morpholinyl)-8-phenyl-4H-1-benzopyran-4-one inhibits the reaction [cyhalothrin results in increased expression of ESR1] (PMID 26969072)
- Fulvestrant inhibits the reaction [cyhalothrin results in increased expression of ESR1] (PMID 26969072)
- cyhalothrin binds to and results in increased activity of NR1I2 protein (PMID 21115097)
- cyhalothrin inhibits the reaction [Hydrocortisone results in increased expression of TSC22D3 mRNA] (PMID 26647222)

Effects on cell and tissue processes:
- cyhalothrin affects cholesterol metabolic process, in Plasma (PMID 36529352)
- cyhalothrin affects cholesterol metabolic process, in Liver (PMID 36529352)
- [cyhalothrin affects cholesterol metabolic process] which results in decreased abundance of Cholesterol, LDL, in Liver (PMID 36529352)
- [cyhalothrin affects cholesterol metabolic process] which results in increased abundance of Cholesterol, in Plasma (PMID 36529352)
- [cyhalothrin affects cholesterol metabolic process] which results in increased abundance of Cholesterol, HDL, in Liver (PMID 36529352)
- cyhalothrin results in increased detection of oxidative stress, in Liver (PMID 36529352)
- [cyhalothrin results in increased detection of oxidative stress] which results in increased abundance of Malondialdehyde, in Liver (PMID 36529352)
- cyhalothrin affects fatty acid metabolic process, in Liver (PMID 36529352)
- [cyhalothrin affects fatty acid metabolic process] which results in increased abundance of Fatty Acids, Nonesterified, in Liver (PMID 36529352)
- cyhalothrin results in increased L-aspartate:2-oxoglutarate aminotransferase activity, in Plasma (PMID 36529352)
- cyhalothrin results in increased superoxide dismutase activity, in Liver (PMID 36529352)
- cyhalothrin affects triglyceride metabolic process, in Plasma (PMID 36529352)
- cyhalothrin affects triglyceride metabolic process, in Liver (PMID 36529352)
- [cyhalothrin affects triglyceride metabolic process] which results in increased abundance of Triglycerides, in Plasma (PMID 36529352)
- [cyhalothrin affects triglyceride metabolic process] which results in increased abundance of Triglycerides, in Liver (PMID 36529352)
